Pathway figure: Profiles of pathways through which extracellular matrix stiffness affects amino acid metabolism
Paper: Extracellular Matrix Stiffness: New Areas Affecting Cell Metabolism. Heming Ge, et al. Front Oncol. 2021;11:631991. PMC7943852, F3

Caption: Profiles of pathways through which extracellular matrix stiffness affects amino acid metabolism. Extracellular matrix stiffness affects amino acid metabolism in the following three pathways: (i) YAP/TAZ pathway; (ii) kindlin-2 pathway; and (iii) integrin-FAK-PI3K-Akt pathway. The effects of extracellular matrix stiffness on cellular amino acid metabolism can ultimately be summarized as follows: (i) regulating the number of amino acid transport proteins in the cell membrane; (ii) regulating the quantity and activity of enzymes involved in the amino acid synthesis; (iii) regulation of glutamine catabolism; (iv) regulation of the synthesis of glutamine.
